LINC02254 (Homo sapiens): relations recorded in Comparative Toxicogenomics Database

LINC02254 is affected by S-(1,2-dichlorovinyl)-L-cysteine [PMID 35811015]; lipopolysaccharide [PMID 35811015].